MNXR152858: Acyl-carrier protein synthase

Reaction: adenosine 3',5'-bisphosphate + acyl carrier protein = Apoprotein [acyl carrier protein] + CoA
Not balanced or not checked.
Compounds:
- adenosine 3',5'-bisphosphate (MNXM1103458; chebi:58343), C10H11N5O10P2, charge -4, SMILES NC1=NC=NC2=C1N=CN2[C@@H]1O[C@H](COP(=O)([O-])[O-])[C@@H](OP(=O)([O-])[O-])[C@H]1O
- acyl carrier protein (named as in the source reaction)
- Apoprotein [acyl carrier protein] (MNXM2214; biggM:apoACP)
- CoA (MNXM727276; chebi:57287), C21H32N7O16P3S, charge -4, SMILES CC(C)(COP(=O)([O-])OP(=O)([O-])OC[C@H]1O[C@@H](N2C=NC3=C2N=CN=C3N)[C@H](O)[C@@H]1OP(=O)([O-])[O-])[C@@H](O)C(=O)NCCC(=O)NCCS
EC numbers: 2.7.8.7 (holo-[acyl-carrier-protein] synthase)

The same reaction in each source database:
- BiGG ACPS1 (Acyl-carrier protein synthase): Acyl carrier protein + H+ + Adenosine 3',5'-bisphosphate = Apoprotein [acyl carrier protein] + Coenzyme A
- BiGG ACPS1_1 (CoA:apo-[acyl-carrier-protein] pantetheinephosphotransferase, cytosol): Acyl carrier protein + Adenosine 3',5'-bisphosphate = Apoprotein [acyl carrier protein] + Coenzyme A
- BiGG ACPS1c (Acyl-carrier protein synthase(apicoplast)): Acyl carrier protein + H+ + Adenosine 3',5'-bisphosphate = Apoprotein [acyl carrier protein] + Coenzyme A
- BiGG ACPS1h (CoA:apo-[acyl-carrier-protein] pantetheinephosphotransferase, chloroplast): Acyl carrier protein + Adenosine 3',5'-bisphosphate = Apoprotein [acyl carrier protein] + Coenzyme A
- BiGG r0368 (CoA:apo-[acyl-carrier-protein] pantetheinephosphotransferase Pantothenate and CoA biosynthesis): Acyl carrier protein + Adenosine 3',5'-bisphosphate = Coenzyme A + Apo-ACP
